Relations of Homo sapiens P(1),P(4)-bis(5'-guanosyl) tetraphosphate(4-) in HumanCyc, through Pathway Commons
The pairs below are inferred automatically from reactions and complexes. Any citations are for those, not for the pair itself.

P(1),P(4)-bis(5'-guanosyl) tetraphosphate(4-) is used to produce guanosine 5'-monophosphate(2-).